Pathway figure: Crosstalk between chemotherapy-induced apoptosis and autophagy in human cancer cells
Paper: Cleaving Beclin 1 to suppress autophagy in chemotherapy-induced apoptosis. Hua Li, et al. Autophagy. 2011 Oct;7(10):1239-1241. PMC3210308, F1
Possible Homo sapiens genes, matched automatically to the figure's text: CASP5, CASP4, CASP14, CASP10, CASP1, CASP6, CASP12, CASP9, CASP3, APAF1, CASP8, CASP2, CASP7

Caption: A model of crosstalk between chemotherapy-induced apoptosis and autophagy in human cancer cells. Chemotherapy induces apoptosis through the mitochondrial pathway by triggering cytochrome c release and caspase activation. Active caspase 8, and to a lesser extent active caspase 3, can cleave Beclin 1 to abrogate its function in autophagy. As a result, autophagy is suppressed and the cell death program can be fully executed. Additional stresses may also activate caspases to regulate autophagy and cell survival. The functions of N- (N) and C-terminal (C) Beclin 1 fragments generated by caspase cleavage are unknown.
